Organism: Mus musculus
Source: miRTarBase
Content: experimentally tested microRNA to target interactions; genes are those of the organism named

Weak evidence from HITS-CLIP, PMID 19536157 (1):
Madd

Weak evidence from HITS-CLIP, PMID 21258322 (18):
H2-T24, Rnf150, Btn1a1, Slc35d2, Ikbkg, Dync1li2, Slc4a7, Ppp1r16b, Efr3b, Nanog, Sgo2a, Chrna1, Ccdc78, Xpo7, Golga2, Arhgef39, Svopl, Ggps1

Weak evidence from HITS-CLIP, PMID 23142080 (1):
- Cspg4 (chondroitin sulfate proteoglycan 4)

Weak evidence from HITS-CLIP, PMID 23597149 (3):
Coa5 Paxip1 Rmnd5a

Weak evidence from HITS-CLIP, PMID 25083871 (2):
Sec23ip, Zfp113

microRNA: mmu-miR-3475-3p
